A KEGG BRITE hierarchy (part 16 of 34)

## 2. Transferase reactions
      R11533 S-Adenosyl-L-methionine + Phenazine-1-carboxylate + H+  S-Adenosyl-L-homocysteine + 5-Methylphenazine-1-carboxylate
    2.1.1.328
      R11534 S-Adenosyl-L-methionine + N-Demethylindolmycin  S-Adenosyl-L-homocysteine + Indolmycin
    2.1.1.329
      R04994 Demethylphylloquinol + S-Adenosyl-L-methionine  Phylloquinol + S-Adenosyl-L-homocysteine
    2.1.1.330
      R11545 S-Adenosyl-L-methionine + (-)-5'-Demethylyatein  S-Adenosyl-L-homocysteine + Dihydroanhydropodorhizol
    2.1.1.331
      R11507 8-Ethyl-12-methyl-3-vinylbacteriochlorophyllide d + S-Adenosyl-L-methionine  8,12-Diethyl-3-vinylbacteriochlorophyllide d + S-Adenosyl-L-homocysteine
    2.1.1.332
      R11508 8,12-Diethyl-3-vinylbacteriochlorophyllide d + S-Adenosyl-L-methionine  12-Ethyl-8-propyl-3-vinylbacteriochlorophyllide d + S-Adenosyl-L-homocysteine
      R11509 12-Ethyl-8-propyl-3-vinylbacteriochlorophyllide d + S-Adenosyl-L-methionine  12-Ethyl-8-isobutyl-3-vinylbacteriochlorophyllide d + S-Adenosyl-L-homocysteine
    2.1.1.333
      R09063 Bacteriochlorophyllide d + S-Adenosyl-L-methionine  Bacteriochlorophyllide c + S-Adenosyl-L-homocysteine
    2.1.1.334
      R11546 S-Adenosyl-L-methionine + Methanethiol  S-Adenosyl-L-homocysteine + Dimethyl sulfide
    2.1.1.335
      R11520 S-Adenosyl-L-methionine + 4-Amino-anhydrotetracycline  S-Adenosyl-L-homocysteine + 4-Methylamino-4-de(dimethylamino)anhydrotetracycline
      R11521 S-Adenosyl-L-methionine + 4-Methylamino-4-de(dimethylamino)anhydrotetracycline  S-Adenosyl-L-homocysteine + Anhydrotetracycline
      R09191 4-Amino-anhydrotetracycline + 2 S-Adenosyl-L-methionine  Anhydrotetracycline + 2 S-Adenosyl-L-homocysteine
    2.1.1.336
      R08437 Norbelladine + S-Adenosyl-L-methionine  4'-O-Methylnorbelladine + S-Adenosyl-L-homocysteine
    2.1.1.337
      R08791 (S)-Corytuberine + S-Adenosyl-L-methionine  Magnoflorine + S-Adenosyl-L-homocysteine
      R11595 S-Adenosyl-L-methionine + (S)-Reticuline  S-Adenosyl-L-homocysteine + (S)-Tembetarine
    2.1.1.338
      R08004 Desmethylxanthohumol + S-Adenosyl-L-methionine  Xanthohumol + S-Adenosyl-L-homocysteine
    2.1.1.339
      R12264 S-Adenosyl-L-methionine + Xanthohumol  S-Adenosyl-L-homocysteine + 4-O-Methylxanthohumol
    2.1.1.340
      R11697 2 S-Adenosyl-L-methionine + 3-(Aminomethyl)indole  2 S-Adenosyl-L-homocysteine + Gramine
      R11698 S-Adenosyl-L-methionine + 3-(Aminomethyl)indole  S-Adenosyl-L-homocysteine + (1H-Indol-3-yl)-N-methylmethanamine
      R11699 S-Adenosyl-L-methionine + (1H-Indol-3-yl)-N-methylmethanamine  S-Adenosyl-L-homocysteine + Gramine
    2.1.1.341
      R09271 3-O-Methylgallate + Tetrahydrofolate  Gallate + 5-Methyltetrahydrofolate
      R10136 Vanillate + Tetrahydrofolate  3,4-Dihydroxybenzoate + 5-Methyltetrahydrofolate
    2.1.1.342
      R11700 2 S-Adenosyl-L-methionine + Heme + 2 Reduced flavodoxin  S-Adenosyl-L-homocysteine + L-Methionine + 5'-Deoxyadenosine + Anaerobilin + Fe2+ + 2 Oxidized flavodoxin
    2.1.1.343
      R11778 2 S-Adenosyl-L-methionine + 8-Amino-8-demethylriboflavin  2 S-Adenosyl-L-homocysteine + Roseoflavin
      R11779 S-Adenosyl-L-methionine + 8-Amino-8-demethylriboflavin  S-Adenosyl-L-homocysteine + 8-Demethyl-8-(methylamino)riboflavin
      R11780 S-Adenosyl-L-methionine + 8-Demethyl-8-(methylamino)riboflavin  S-Adenosyl-L-homocysteine + Roseoflavin
    2.1.1.344
      R11797 3 S-Adenosyl-L-methionine + Ornithine lipid  3 S-Adenosyl-L-homocysteine + N,N,N-Trimethylornithine lipid
      R11798 S-Adenosyl-L-methionine + Ornithine lipid  S-Adenosyl-L-homocysteine + N-Methylornithine lipid
      R11799 S-Adenosyl-L-methionine + N-Methylornithine lipid  S-Adenosyl-L-homocysteine + N,N-Dimethylornithine lipid
      R11800 S-Adenosyl-L-methionine + N,N-Dimethylornithine lipid  S-Adenosyl-L-homocysteine + N,N,N-Trimethylornithine lipid
    2.1.1.345
      R11934 2 S-Adenosyl-L-methionine + Norbaeocystin  2 S-Adenosyl-L-homocysteine + Psilocybin
      R11935 S-Adenosyl-L-methionine + Norbaeocystin  S-Adenosyl-L-homocysteine + Baeocystin
      R11936 S-Adenosyl-L-methionine + Baeocystin  S-Adenosyl-L-homocysteine + Psilocybin
    2.1.1.346
      R11953 S-Adenosyl-L-methionine + Adenine in U6 snRNA  S-Adenosyl-L-homocysteine + N6-Methyladenine in U6 snRNA
    2.1.1.347
      R11954 S-Adenosyl-L-methionine + (+)-Kolavelool  S-Adenosyl-L-homocysteine + (+)-O-Methylkolavelool
    2.1.1.348
      R12011 S-Adenosyl-L-methionine + Adenine in mRNA  S-Adenosyl-L-homocysteine + N6-Methyladenine in mRNA
    2.1.1.349
      R12157 S-Adenosyl-L-methionine + 1,6-Didemethyltoxoflavin  S-Adenosyl-L-homocysteine + Reumycin
      R12158 S-Adenosyl-L-methionine + Reumycin  S-Adenosyl-L-homocysteine + Toxoflavine
    2.1.1.350
      R12238 2 S-Adenosyl-L-methionine + Menaquinone + Reduced flavodoxin  S-Adenosyl-L-homocysteine + L-Methionine + 5'-Deoxyadenosine + 8-Methylmenaquinone + Oxidized flavodoxin
      R12239 2 S-Adenosyl-L-methionine + 2-Demethylmenaquinone + Reduced flavodoxin  S-Adenosyl-L-homocysteine + L-Methionine + 5'-Deoxyadenosine + 2-Demethyl-8-methylmenaquinone + Oxidized flavodoxin
    2.1.1.351
      R12263 S-Adenosyl-L-methionine + Nocamycin E  S-Adenosyl-L-homocysteine + Nocamycin I
    2.1.1.352
      R11692 4'-O-Desmethyl-3-O-acetylpapaveroxine + S-Adenosyl-L-methionine  3-O-Acetylpapaveroxine + S-Adenosyl-L-homocysteine
      R12262 Narcotoline + S-Adenosyl-L-methionine  alpha-Narcotine + S-Adenosyl-L-homocysteine
    2.1.1.353
      R12336 S-Adenosyl-L-methionine + Demethylluteothin  S-Adenosyl-L-homocysteine + Luteothin
    2.1.1.354
      R03875 Protein lysine + S-Adenosyl-L-methionine  Protein N6-methyl-L-lysine + S-Adenosyl-L-homocysteine
      R04866 S-Adenosyl-L-methionine + Protein N6-methyl-L-lysine  S-Adenosyl-L-homocysteine + Protein N6,N6-dimethyl-L-lysine
      R04867 S-Adenosyl-L-methionine + Protein N6,N6-dimethyl-L-lysine  S-Adenosyl-L-homocysteine + Protein N6,N6,N6-trimethyl-L-lysine
    2.1.1.355
      R03875 Protein lysine + S-Adenosyl-L-methionine  Protein N6-methyl-L-lysine + S-Adenosyl-L-homocysteine
      R04866 S-Adenosyl-L-methionine + Protein N6-methyl-L-lysine  S-Adenosyl-L-homocysteine + Protein N6,N6-dimethyl-L-lysine
      R04867 S-Adenosyl-L-methionine + Protein N6,N6-dimethyl-L-lysine  S-Adenosyl-L-homocysteine + Protein N6,N6,N6-trimethyl-L-lysine
    2.1.1.356
      R03875 Protein lysine + S-Adenosyl-L-methionine  Protein N6-methyl-L-lysine + S-Adenosyl-L-homocysteine
      R04866 S-Adenosyl-L-methionine + Protein N6-methyl-L-lysine  S-Adenosyl-L-homocysteine + Protein N6,N6-dimethyl-L-lysine
      R04867 S-Adenosyl-L-methionine + Protein N6,N6-dimethyl-L-lysine  S-Adenosyl-L-homocysteine + Protein N6,N6,N6-trimethyl-L-lysine
    2.1.1.357
      R03875 Protein lysine + S-Adenosyl-L-methionine  Protein N6-methyl-L-lysine + S-Adenosyl-L-homocysteine
      R04866 S-Adenosyl-L-methionine + Protein N6-methyl-L-lysine  S-Adenosyl-L-homocysteine + Protein N6,N6-dimethyl-L-lysine
    2.1.1.359
      R03875 Protein lysine + S-Adenosyl-L-methionine  Protein N6-methyl-L-lysine + S-Adenosyl-L-homocysteine
      R04866 S-Adenosyl-L-methionine + Protein N6-methyl-L-lysine  S-Adenosyl-L-homocysteine + Protein N6,N6-dimethyl-L-lysine
      R04867 S-Adenosyl-L-methionine + Protein N6,N6-dimethyl-L-lysine  S-Adenosyl-L-homocysteine + Protein N6,N6,N6-trimethyl-L-lysine
    2.1.1.360
      R03875 Protein lysine + S-Adenosyl-L-methionine  Protein N6-methyl-L-lysine + S-Adenosyl-L-homocysteine
      R04866 S-Adenosyl-L-methionine + Protein N6-methyl-L-lysine  S-Adenosyl-L-homocysteine + Protein N6,N6-dimethyl-L-lysine
      R04867 S-Adenosyl-L-methionine + Protein N6,N6-dimethyl-L-lysine  S-Adenosyl-L-homocysteine + Protein N6,N6,N6-trimethyl-L-lysine
    2.1.1.361
      R03875 Protein lysine + S-Adenosyl-L-methionine  Protein N6-methyl-L-lysine + S-Adenosyl-L-homocysteine
    2.1.1.362
      R04866 S-Adenosyl-L-methionine + Protein N6-methyl-L-lysine  S-Adenosyl-L-homocysteine + Protein N6,N6-dimethyl-L-lysine
    2.1.1.363
      R12524 S-Adenosyl-L-methionine + trans,trans-Farnesyl diphosphate  S-Adenosyl-L-homocysteine + Pre-sodorifen diphosphate
    2.1.1.364
      R03875 Protein lysine + S-Adenosyl-L-methionine  Protein N6-methyl-L-lysine + S-Adenosyl-L-homocysteine
    2.1.1.365
      R12632 S-Adenosyl-L-methionine + 3,3'-Di-O-methyl-4alpha-mannobiose  S-Adenosyl-L-homocysteine + 1,3,3'-Tri-O-methyl-4alpha-mannobiose
    2.1.1.366
      R04867 S-Adenosyl-L-methionine + Protein N6,N6-dimethyl-L-lysine  S-Adenosyl-L-homocysteine + Protein N6,N6,N6-trimethyl-L-lysine
    2.1.1.367
      R03875 Protein lysine + S-Adenosyl-L-methionine  Protein N6-methyl-L-lysine + S-Adenosyl-L-homocysteine
    2.1.1.368
      R03875 Protein lysine + S-Adenosyl-L-methionine  Protein N6-methyl-L-lysine + S-Adenosyl-L-homocysteine
      R04866 S-Adenosyl-L-methionine + Protein N6-methyl-L-lysine  S-Adenosyl-L-homocysteine + Protein N6,N6-dimethyl-L-lysine
    2.1.1.369
      R03875 Protein lysine + S-Adenosyl-L-methionine  Protein N6-methyl-L-lysine + S-Adenosyl-L-homocysteine
    2.1.1.370
      R03875 Protein lysine + S-Adenosyl-L-methionine  Protein N6-methyl-L-lysine + S-Adenosyl-L-homocysteine
      R04866 S-Adenosyl-L-methionine + Protein N6-methyl-L-lysine  S-Adenosyl-L-homocysteine + Protein N6,N6-dimethyl-L-lysine
    2.1.1.371
      R03875 Protein lysine + S-Adenosyl-L-methionine  Protein N6-methyl-L-lysine + S-Adenosyl-L-homocysteine
      R04866 S-Adenosyl-L-methionine + Protein N6-methyl-L-lysine  S-Adenosyl-L-homocysteine + Protein N6,N6-dimethyl-L-lysine
    2.1.1.372
      R03875 Protein lysine + S-Adenosyl-L-methionine  Protein N6-methyl-L-lysine + S-Adenosyl-L-homocysteine
      R04866 S-Adenosyl-L-methionine + Protein N6-methyl-L-lysine  S-Adenosyl-L-homocysteine + Protein N6,N6-dimethyl-L-lysine
      R04867 S-Adenosyl-L-methionine + Protein N6,N6-dimethyl-L-lysine  S-Adenosyl-L-homocysteine + Protein N6,N6,N6-trimethyl-L-lysine
    2.1.1.373
      R12666 S-Adenosyl-L-methionine + (2R)-2-Hydroxy-4-(methylsulfanyl)butanoate  S-Adenosyl-L-homocysteine + (2R)-4-(Dimethylsulfaniumyl)-2-hydroxybutanoate
    2.1.1.374
      R12667 S-Adenosyl-L-methionine + 2-Heptyl-4-hydroxyquinoline-N-oxide  S-Adenosyl-L-homocysteine + 2-Heptyl-1-methoxyquinolin-4(1H)-one
    2.1.1.376
      R12787 Betaine + Co(I) corrinoid protein  N,N-Dimethylglycine + Methyl-Co(III) corrinoid protein
    2.1.1.377
      R10000 Coenzyme M + Methyl-Co(III) corrinoid protein  2-(Methylthio)ethanesulfonate + Co(I) corrinoid protein
    2.1.1.378
      R02289 5-Methyltetrahydrofolate + Co(I) corrinoid protein + H+  Methyl-Co(III) corrinoid protein + Tetrahydrofolate
    2.1.1.379
      R12788 2 S-Adenosyl-L-methionine + Protein-L-arginine + Reduced acceptor  S-Adenosyl-L-homocysteine + L-Methionine + 5'-Deoxyadenosine + Protein-(5S)-C-methyl-L-arginine + Acceptor
    2.1.1.380
      R12928 S-Adenosyl-L-methionine + 3-Amino-2,4-dihydroxybenzoate  S-Adenosyl-L-homocysteine + 3-Amino-2-hydroxy-4-methoxybenzoate
    2.1.1.381
      R12929 S-Adenosyl-L-methionine + L-Arginine  S-Adenosyl-L-homocysteine + N(omega)-Methyl-L-arginine
    2.1.1.382
      R07668 Vanillate + Cob(I)alamin  3,4-Dihydroxybenzoate + Methylcobalamin
    2.1.1.383
      R12930 L-Carnitine + Co(I) corrinoid protein  Methyl-Co(III) corrinoid protein + L-Norcarnitine
    2.1.1.384
      R12999 Methyl-Co(III) corrinoid protein + 5,6,7,8-Tetrahydromethanopterin  5-Methyl-5,6,7,8-tetrahydromethanopterin + Co(I) corrinoid protein
    2.1.1.385
      R02289 5-Methyltetrahydrofolate + Co(I) corrinoid protein + H+  Methyl-Co(III) corrinoid protein + Tetrahydrofolate
    2.1.1.387
      R13123 S-Adenosyl-L-methionine + 5-Dehydro-6-demethoxy-6-hydroxyfumagillol  S-Adenosyl-L-homocysteine + 5-Dehydrofumagillol
    2.1.1.388
      R13185 Stachydrine + Co(I) corrinoid protein  Methyl-Co(III) corrinoid protein + N-Methyl-L-proline
    2.1.1.389
      R02289 5-Methyltetrahydrofolate + Co(I) corrinoid protein + H+  Methyl-Co(III) corrinoid protein + Tetrahydrofolate
    2.1.1.390
      R11294 Methylcobalamin + Gentamicin X2 + S-Adenosyl-L-methionine  Vitamin B12 + Antibiotic G-418 + 5'-Deoxyadenosine + L-Methionine
      R13180 Gentamicin X2 + 2 S-Adenosyl-L-methionine + Reduced acceptor  Antibiotic G-418 + 5'-Deoxyadenosine + L-Methionine + S-Adenosyl-L-homocysteine + Acceptor
      R13182 S-Adenosyl-L-methionine + Cob(I)alamin  S-Adenosyl-L-homocysteine + Methylcobalamin
      R13183 Vitamin B12 + Reduced acceptor  Cob(I)alamin + Acceptor
    2.1.1.391
      R13236 S-Adenosyl-L-methionine + Demethylgadusol  S-Adenosyl-L-homocysteine + Gadusol
    2.1.1.392
      R05881 Norajmaline + S-Adenosyl-L-methionine  Ajmaline + S-Adenosyl-L-homocysteine
    2.1.1.393
      R13356 S-Adenosyl-L-methionine + Ajmaline  S-Adenosyl-L-homocysteine + 4-Methylajmaline
    2.1.1.394
      R13182 S-Adenosyl-L-methionine + Cob(I)alamin  S-Adenosyl-L-homocysteine + Methylcobalamin
      R13183 Vitamin B12 + Reduced acceptor  Cob(I)alamin + Acceptor
      R13357 (2R,3R,5R)-2-(S-Pantetheinyl)-carbapenam-3-carboxylate + 2 S-Adenosyl-L-methionine + Reduced acceptor  (2R,3R,5S,6R)-6-(Methyl)-2-(S-pantetheinyl)-carbapenam-3-carboxylate + S-Adenosyl-L-homocysteine + 5'-Deoxyadenosine + L-Methionine + Acceptor
      R13358 (2R,3R,5S,6R)-6-(Methyl)-2-(S-pantetheinyl)-carbapenam-3-carboxylate + 2 S-Adenosyl-L-methionine + Reduced acceptor  (2R,3R,5S,6R)-6-(Ethyl)-2-(S-pantetheinyl)-carbapenam-3-carboxylate + S-Adenosyl-L-homocysteine + 5'-Deoxyadenosine + L-Methionine + Acceptor
      R13414 Methylcobalamin + (2R,3R,5R)-2-(S-Pantetheinyl)-carbapenam-3-carboxylate + S-Adenosyl-L-methionine  Vitamin B12 + (2R,3R,5S,6R)-6-(Methyl)-2-(S-pantetheinyl)-carbapenam-3-carboxylate + 5'-Deoxyadenosine + L-Methionine
      R13415 Methylcobalamin + (2R,3R,5S,6R)-6-(Methyl)-2-(S-pantetheinyl)-carbapenam-3-carboxylate + S-Adenosyl-L-methionine  Vitamin B12 + (2R,3R,5S,6R)-6-(Ethyl)-2-(S-pantetheinyl)-carbapenam-3-carboxylate + 5'-Deoxyadenosine + L-Methionine
    2.1.1.395
      R11685 7'-O-Demethylcephaeline + S-Adenosyl-L-methionine  Cephaeline + S-Adenosyl-L-homocysteine
    2.1.1.396
      R11686 Cephaeline + S-Adenosyl-L-methionine  Emetine + S-Adenosyl-L-homocysteine
    2.1.1.397
      R13339 10-Hydroxystrychnine + S-Adenosyl-L-methionine  beta-Colubrine + S-Adenosyl-L-homocysteine
    2.1.1.398
      R13427 S-Adenosyl-L-methionine + 3'-Hydroxyisoflavone  S-Adenosyl-L-homocysteine + 3'-Methoxyisoflavone
    2.1.1.399
      R13428 S-Adenosyl-L-methionine + Resveratrol  S-Adenosyl-L-homocysteine + 4'-O-Methyl-trans-resveratrol
    2.1.1.400
      R13499 S-Adenosyl-L-methionine + 6-Carboxymethyl-5-methyl-4-hydroxypyridin-2-ol  S-Adenosyl-L-homocysteine + 6-Carboxymethyl-3,5-dimethyl-4-hydroxypyridin-2-ol
    2.1.1.401
      R13500 S-Adenosyl-L-methionine + Nicotinate  S-Adenosyl-L-homocysteine + Methyl nicotinate
    2.1.1.402
      R13501 S-Adenosyl-L-methionine + N-Acetylneuraminate  S-Adenosyl-L-homocysteine + N-Acetyl-8-O-methyl-neuraminate
    2.1.1.403
      R13502 S-Adenosyl-L-methionine + Ecgonone  S-Adenosyl-L-homocysteine + Ecgonone methyl ester
    2.1.1.404
      R13614 S-Adenosyl-L-methionine + (3R)-Atrochrysone  S-Adenosyl-L-homocysteine + (R)-Torosachrysone
    2.1.1.405
      R13615 S-Adenosyl-L-methionine + 5-Hydroxybenzimidazole ribotide  S-Adenosyl-L-homocysteine + 5-Methoxybenzimidazole ribotide
      R12854 S-Adenosyl-L-methionine + 5-Hydroxybenzimidazole  S-Adenosyl-L-homocysteine + 5-Methoxybenzimidazole
    2.1.1.406
      R13616 Lathosterone + S-Adenosyl-L-methionine  4alpha-Methyl-5alpha-cholest-7-en-3-one + S-Adenosyl-L-homocysteine
    2.1.1.-
      R01159 L-Histidine + S-Adenosyl-L-methionine  N(pi)-Methyl-L-histidine + S-Adenosyl-L-homocysteine
      R02671 3-Hydroxyanthranilate + S-Adenosyl-L-methionine  3-Methoxyanthranilate + S-Adenosyl-L-homocysteine
      R02912 Serotonin + 5-Methyltetrahydrofolate  5-Methoxytryptamine + Tetrahydrofolate
      R03943 N-Methyltyramine + S-Adenosyl-L-methionine  Hordenine + S-Adenosyl-L-homocysteine
      R03955 Xanthurenic acid + S-Adenosyl-L-methionine  8-Methoxykynurenate + S-Adenosyl-L-homocysteine
      R04939 R + Se-Adenosylselenomethionine  CH3-R + Se-Adenosyl-L-selenohomocysteine
      R04981 2-Hexaprenyl-6-hydroxyphenol + S-Adenosyl-L-methionine  2-Hexaprenyl-6-methoxyphenol + S-Adenosyl-L-homocysteine
      R05657 1-Phenanthrol + CH3-R  1-Methoxyphenanthrene + R
      R05811 Cobalt-precorrin 5 + S-Adenosyl-L-methionine + H2O  Cobalt-precorrin 6 + S-Adenosyl-L-homocysteine + Acetaldehyde
      R06476 Avermectin B2a aglycone + S-Adenosyl-L-methionine  Avermectin A2a aglycone + S-Adenosyl-L-homocysteine
      R06477 Avermectin B1a aglycone + S-Adenosyl-L-methionine  Avermectin A1a aglycone + S-Adenosyl-L-homocysteine
      R06478 Avermectin B2b aglycone + S-Adenosyl-L-methionine  Avermectin A2b aglycone + S-Adenosyl-L-homocysteine
      R06479 Avermectin B1b aglycone + S-Adenosyl-L-methionine  Avermectin A1b aglycone + S-Adenosyl-L-homocysteine
      R06675 Nogalonate + S-Adenosyl-L-methionine  Methyl nogalonate + S-Adenosyl-L-homocysteine
      R06703 Tetracenomycin E + S-Adenosyl-L-methionine  Tetracenomycin A2 + S-Adenosyl-L-homocysteine
      R06713 S-Adenosyl-L-methionine + Tetracenomycin B3  S-Adenosyl-L-homocysteine + Tetracenomycin B2
      R06715 4-Demethylpremithramycinone + S-Adenosyl-L-methionine  Premithramycinone + S-Adenosyl-L-homocysteine
      R06719 Premithramycin A3' + S-Adenosyl-L-methionine  Premithramycin A3 + S-Adenosyl-L-homocysteine
      R07901 Cyanidin-3-(p-coumaroyl)-rutinoside-5-glucoside  Peonidin-3-(p-coumaroyl)-rutinoside-5-glucoside
      R07905 Delphinidin-3-(p-coumaroyl)-rutinoside-5-glucoside  Petunidin-3-(p-coumaroyl)-rutinoside-5-glucoside
      R07906 Petunidin-3-(p-coumaroyl)-rutinoside-5-glucoside  Malvidin-3-(p-coumaroyl)-rutinoside-5-glucoside
      R07907 Delphinidin-3-(p-coumaroyl)-rutinoside-5-glucoside  Malvidin-3-(p-coumaroyl)-rutinoside-5-glucoside
      R08441 Norgalanthamine + S-Adenosyl-L-methionine  Galanthamine + S-Adenosyl-L-homocysteine
      R08446 Anhalonidine + S-Adenosyl-L-methionine  Anhalonine + S-Adenosyl-L-homocysteine
      R08449 Isoandrocymbine + S-Adenosyl-L-methionine  O-Methylandrocymbine + S-Adenosyl-L-homocysteine
      R08455 Floramultine + S-Adenosyl-L-methionine  Kreysigine + S-Adenosyl-L-homocysteine
      R08465 D-Cathine + S-Adenosyl-L-methionine  (+)-(1S,2S)-Pseudoephedrine + S-Adenosyl-L-homocysteine
      R08467 (-)-Norephedrine + S-Adenosyl-L-methionine  Ephedrine + S-Adenosyl-L-homocysteine
      R08803 1-(3,4-Dihydroxyphenyl)-1-decene-3,5-dione + S-Adenosyl-L-methionine  1-Dehydro-[6]-gingerdione + S-Adenosyl-L-homocysteine
      R08804 1-(3,4-Dihydroxyphenyl)-5-hydroxy-3-decanone + S-Adenosyl-L-methionine  [6]-Gingerol + S-Adenosyl-L-homocysteine
      R08933 S-Adenosyl-L-methionine + dTDP-4-oxo-2,6-dideoxy-D-allose  S-Adenosyl-L-homocysteine + dTDP-3-methyl-4-oxo-2,6-dideoxy-D-glucose
      R08985 N1,N5,N10-Tricaffeoyl spermidine  N1,N5,N10-Triferuloyl spermidine
      R08987 N1,N5,N10-Tri(hydroxyferuloyl) spermidine + S-Adenosyl-L-methionine  N1,N5-Di(hydroxyferuloyl)-N10-sinapoyl spermidine + S-Adenosyl-L-homocysteine
      R09177 1-Hydroxypyrene + S-Adenosyl-L-methionine  1-Methoxypyrene + S-Adenosyl-L-homocysteine
      R09180 1-Hydroxy-6-methoxypyrene + CH3-R  1,6-Dimethoxypyrene + R
      R09189 S-Adenosyl-L-methionine + Pretetramid  S-Adenosyl-L-homocysteine + 6-Methylpretetramide
      R09270 Syringic acid + Tetrahydrofolate  3-O-Methylgallate + 5-Methyltetrahydrofolate
      R09369 S-Adenosyl-L-methionine + Methaneselenol  S-Adenosyl-L-homocysteine + Dimethyl selenide
      R09371 S-Adenosyl-L-methionine + Hydrogen selenide  S-Adenosyl-L-homocysteine + Methaneselenol
      R09856 S-Adenosyl-L-methionine + N-Demethylansamitocin P-3  S-Adenosyl-L-homocysteine + Ansamitocin P-3
      R10404 S-Adenosyl-L-methionine  S-Adenosyl-L-homocysteine
      R10959 S-Adenosyl-L-methionine + 8-Demethyl-8-(2,3,4-tri-O-methyl-alpha-L-rhamnosyl)tetracenomycin C  S-Adenosyl-L-homocysteine + Elloramycin A
      R11020 S-Adenosyl-L-methionine + dTDP-4-oxo-6-deoxy-D-allose  S-Adenosyl-L-homocysteine + dTDP-4-oxo-5-C-methyl-L-rhamnose
      R11041 S-Adenosyl-L-methionine + dTDP-4-oxo-2,6-dideoxy-L-mannose  S-Adenosyl-L-homocysteine + dTDP-3-O-methyl-4-oxo-2,6-dideoxy-L-mannose
      R11045 2 S-Adenosyl-L-methionine + dTDP-3-amino-2,3,6-trideoxy-4-keto-D-glucose  2 S-Adenosyl-L-homocysteine + dTDP-3-N,N-dimethylamino-2,3,6-trideoxy-4-keto-D-glucose
      R11292 S-Adenosyl-L-methionine + 3''-Amino-3''-deoxygentamicin A2  S-Adenosyl-L-homocysteine + Gentamicin A
      R11293 Gentamicin A + Methylcobalamin + S-Adenosyl-L-methionine + H+ + e-  Gentamicin X2 + Cob(II)alamin + 5'-Deoxyadenosine + L-Methionine
      R11364 3,4-Dihydro-7-hydroxy-2-methylene-3-oxo-2H-1,4-benzoxazine-5-carboxylate  3,4-Dihydro-7-methoxy-2-methylene-3-oxo-2H-1,4-benzoxazine-5-carboxylic acid
      R11371 S-Adenosyl-L-methionine + 6-Methylsalicylyl-CoA  S-Adenosyl-L-homocysteine + 3,6-Dimethylsalicylyl-CoA
      R11388 3,6,7,8-Tetrahydroxy-2-naphthoate  3-Hydroxy-6,7,8-trimethoxy-2-naphthoate
      R11413 S-Adenosyl-L-methionine + Orsellinate-[acp]  S-Adenosyl-L-homocysteine + 2-Methoxyorsellinate-[acp]
      R11416 S-Adenosyl-L-methionine + 3-Hydroxy-5-iodo-2-methoxyorsellinate-[acp]  S-Adenosyl-L-homocysteine + 5-Iodo-2,3-dimethoxyorsellinate-[acp]
      R11434 NDP-2-amino-2,6-dideoxy-D-galactose  NDP-2-methylamino-2,6-dideoxy-D-galactose
      R11465 dTDP-4-amino-4,6-dideoxy-5-C-methyl-D-allose  dTDP-4-dimethylamino-4,6-dideoxy-5-C-methyl-D-allose
      R11466 dTDP-4-oxo-alpha-D-xylose  dTDP-3-methyl-4-oxo-alpha-D-ribopyranose
      R11469 S-Adenosyl-L-methionine + dTDP-L-rhamnose  S-Adenosyl-L-homocysteine + dTDP-3-O-methyl-beta-L-rhamnose
      R11476 S-Adenosyl-L-methionine + dTDP-4-amino-2,4-dideoxy-beta-L-xylose  S-Adenosyl-L-homocysteine + dTDP-4-methylamino-2,4-dideoxy-beta-L-xylose
      R11670 4-Hydroxy-2,2'-bipyrrole-5-carbaldehyde + S-Adenosyl-L-methionine  4-Methoxy-2,2'-bipyrrole-5-carbaldehyde + S-Adenosyl-L-homocysteine
      R11681 Deacetylisoipecoside + S-Adenosyl-L-methionine  6-O-Methyldeacetylisoipecoside + S-Adenosyl-L-homocysteine
      R11731 (S)-Norreticuline + S-Adenosyl-L-methionine  (S)-Norlaudanine + S-Adenosyl-L-homocysteine
      R12414 Cyclo(L-Trp-L-Phe) + S-Adenosyl-L-methionine  N-Methyl-cyclo(L-Trp-L-Phe) + S-Adenosyl-L-homocysteine
      R12443 Glandicoline B + S-Adenosyl-L-methionine  Meleagrin + S-Adenosyl-L-homocysteine
      R12447 N1-Hydroxy-roquefortine C + S-Adenosyl-L-methionine  Roquefortine F + S-Adenosyl-L-homocysteine
      R12842 S-Adenosyl-L-methionine + Esculetin  S-Adenosyl-L-homocysteine + Isoscopoletin
      R12843 S-Adenosyl-L-methionine + Isoscopoletin  S-Adenosyl-L-homocysteine + Scoparone
      R12844 S-Adenosyl-L-methionine + Esculetin  S-Adenosyl-L-homocysteine + Scopoletin
      R13561 (11R)-Carlactonoic acid + S-Adenosyl-L-methionine  (11R)-Methyl carlactonoate + S-Adenosyl-L-homocysteine
  2.1.2 Hydroxymethyl-, formyl- and related transferases
    2.1.2.1
      R00945 5,10-Methylenetetrahydrofolate + Glycine + H2O  Tetrahydrofolate + L-Serine
      R09099 L-Serine + 5,6,7,8-Tetrahydromethanopterin  5,10-Methylenetetrahydromethanopterin + Glycine + H2O
    2.1.2.2
      R04325 10-Formyltetrahydrofolate + 5'-Phosphoribosylglycinamide  Tetrahydrofolate + 5'-Phosphoribosyl-N-formylglycinamide
      R04326 5'-Phosphoribosylglycinamide + 5,10-Methenyltetrahydrofolate + H2O  5'-Phosphoribosyl-N-formylglycinamide + Tetrahydrofolate
    2.1.2.3
      R04560 10-Formyltetrahydrofolate + 1-(5'-Phosphoribosyl)-5-amino-4-imidazolecarboxamide  Tetrahydrofolate + 1-(5'-Phosphoribosyl)-5-formamido-4-imidazolecarboxamide
    2.1.2.4
      R02729 5-Formiminotetrahydrofolate + Glycine  Tetrahydrofolate + N-Formiminoglycine
    2.1.2.5
      R02287 5-Formiminotetrahydrofolate + L-Glutamate  Tetrahydrofolate + N-Formimino-L-glutamate
      R03189 Folinic acid + L-Glutamate  Tetrahydrofolate + N-Formyl-L-glutamate
    2.1.2.7
      R01225 5,10-Methylenetetrahydrofolate + D-Alanine + H2O  Tetrahydrofolate + 2-Methylserine
    2.1.2.8
      R01669 5,10-Methylenetetrahydrofolate + H2O + dCMP  Tetrahydrofolate + 5-Hydroxymethyldeoxycytidylate
    2.1.2.9
      R03940 L-Methionyl-tRNA + 10-Formyltetrahydrofolate  Tetrahydrofolate + N-Formylmethionyl-tRNA
    2.1.2.10
      R04125 [Protein]-S8-aminomethyldihydrolipoyllysine + Tetrahydrofolate  Dihydrolipoylprotein + 5,10-Methylenetetrahydrofolate + Ammonia
      R02300 Folinic acid  5,10-Methenyltetrahydrofolate + H2O
    2.1.2.11
      R01226 5,10-Methylenetetrahydrofolate + 3-Methyl-2-oxobutanoic acid + H2O  Tetrahydrofolate + 2-Dehydropantoate
      R01216 2-Dehydropantoate  3-Methyl-2-oxobutanoic acid + Formaldehyde
    2.1.2.13
      R07660 10-Formyltetrahydrofolate + UDP-L-Ara4N  Tetrahydrofolate + UDP-L-Ara4FN
    2.1.2.14
      R12790 10-Formyltetrahydrofolate + GDP-4-amino-4,6-dideoxy-alpha-D-mannose  Tetrahydrofolate + GDP-N-formyl-alpha-D-perosamine
  2.1.3 Carboxy- and carbamoyltransferases
    2.1.3.1
      R00930 (S)-Methylmalonyl-CoA + Pyruvate  Propanoyl-CoA + Oxaloacetate
      R00353 Malonyl-CoA + Pyruvate  Acetyl-CoA + Oxaloacetate
    2.1.3.2
      R01397 Carbamoyl phosphate + L-Aspartate  Orthophosphate + N-Carbamoyl-L-aspartate
    2.1.3.3
      R01398 Carbamoyl phosphate + L-Ornithine  Orthophosphate + L-Citrulline
    2.1.3.5
      R02937 Carbamoyl phosphate + Oxamate  Orthophosphate + Oxalureate
    2.1.3.6
      R01399 Carbamoyl phosphate + Putrescine  Orthophosphate + N-Carbamoylputrescine
    2.1.3.7
      R04281 Carbamoyl phosphate + 3-Hydroxymethyl ceph-3-em-4-carboxylate  Orthophosphate + 3-Carbamoyloxymethylcephem
      R05230 Deacetylcephalosporin C + Carbamoyl phosphate  O-Carbamoyl-deacetylcephalosporin C + Orthophosphate
    2.1.3.8
      R01396 Carbamoyl phosphate + L-Lysine  Orthophosphate + L-Homocitrulline
    2.1.3.9
      R07245 Carbamoyl phosphate + N-Acetylornithine  Orthophosphate + N-Acetyl-L-citrulline
    2.1.3.10
      R08936 Malonyl-[acyl-carrier protein] + Biotinyl-[protein]  Acetyl-[acyl-carrier protein] + Carboxybiotinyl-[protein]
    2.1.3.11
      R08937 Carbamoyl phosphate + N2-Succinyl-L-ornithine  Orthophosphate + N-Succinyl-L-citrulline
    2.1.3.12
      R06772 Decarbamoylnovobiocin + Carbamoyl phosphate  Novobiocin + Orthophosphate
    2.1.3.15
      R04386 Acetyl-CoA + Carboxybiotin-carboxyl-carrier protein  Malonyl-CoA + Holo-[carboxylase]
    2.1.3.16
      R12703 Allantoate + Orthophosphate  (S)-Ureidoglycine + Carbamoyl phosphate
    2.1.3.-
      R09853 20-O-Methyl-19-chloroproansamitocin + Carbamoyl phosphate  N-Demethyl-desepoxymaytansinol + Orthophosphate
      R09858 Ansamitocinoside P-3 + Carbamoyl phosphate  4''-O-Carbamoyl ansamitocinoside P-3 + Orthophosphate
  2.1.4 Amidinotransferases
    2.1.4.1
      R00565 L-Arginine + Glycine  L-Ornithine + Guanidinoacetate
      R01686 Taurine + L-Arginine  Taurocyamine + L-Ornithine
      R01989 L-Arginine + 4-Aminobutanoate  L-Ornithine + 4-Guanidinobutanoate
    2.1.4.2
      R03477 L-Arginine + 1-Amino-1-deoxy-scyllo-inositol 4-phosphate  L-Ornithine + 1-Guanidino-1-deoxy-scyllo-inositol 4-phosphate
    2.1.4.3
      R12506 L-Arginine + L-Lysine  L-Ornithine + Homoarginine
    2.1.4.4
      R13429 L-Arginine + L-Valine  N-Amidino-L-valine + L-Ornithine
    2.1.4.5
      R13430 2 L-Arginine  Nalpha-Amidino-L-arginine + L-Ornithine
  2.1.5 Methylenetransferases
    2.1.5.1
      R11955 Sesamin + Tetrahydrofolate  (+)-Demethylpiperitol + 5,10-Methylenetetrahydrofolate
      R11956 (+)-Demethylpiperitol + Tetrahydrofolate  (+)-Didemethylpinoresinol + 5,10-Methylenetetrahydrofolate
2.2 Transferring aldehyde or ketonic groups
  2.2.1 Transketolases and transaldolases
    2.2.1.1
      R01641 Sedoheptulose 7-phosphate + D-Glyceraldehyde 3-phosphate  D-Ribose 5-phosphate + D-Xylulose 5-phosphate
      R01067 D-Fructose 6-phosphate + D-Glyceraldehyde 3-phosphate  D-Erythrose 4-phosphate + D-Xylulose 5-phosphate
      R01830 beta-D-Fructose 6-phosphate + D-Glyceraldehyde 3-phosphate  D-Erythrose 4-phosphate + D-Xylulose 5-phosphate
      R06590 Aminofructose 6-phosphate + D-Ribose 5-phosphate  Iminoerythrose 4-phosphate + Sedoheptulose 7-phosphate
      R06861 D-Xylulose 5-phosphate + Thiamin diphosphate  alpha,beta-Dihydroxyethyl-TPP + D-Glyceraldehyde 3-phosphate
      R06863 Sedoheptulose 7-phosphate + Thiamin diphosphate  alpha,beta-Dihydroxyethyl-TPP + D-Ribose 5-phosphate
    2.2.1.2
      R08575 Sedoheptulose 7-phosphate + D-Glyceraldehyde 3-phosphate  D-Erythrose 4-phosphate + D-Fructose 6-phosphate
      R01827 Sedoheptulose 7-phosphate + D-Glyceraldehyde 3-phosphate  D-Erythrose 4-phosphate + beta-D-Fructose 6-phosphate
    2.2.1.3
      R01440 D-Xylulose 5-phosphate + Formaldehyde  D-Glyceraldehyde 3-phosphate + Glycerone
      R06861 D-Xylulose 5-phosphate + Thiamin diphosphate  alpha,beta-Dihydroxyethyl-TPP + D-Glyceraldehyde 3-phosphate
      R06862 alpha,beta-Dihydroxyethyl-TPP + Formaldehyde  Thiamin diphosphate + Glycerone
    2.2.1.4
      R02345 Acetoin + D-Ribose 5-phosphate  Acetaldehyde + 1-Deoxy-D-altro-heptulose 7-phosphate
    2.2.1.5
      R00474 2-Hydroxy-3-oxoadipate + CO2  2-Oxoglutarate + Glyoxylate
    2.2.1.6
      R00006 2-Acetolactate + CO2  2 Pyruvate
      R00014 Pyruvate + Thiamin diphosphate  2-(alpha-Hydroxyethyl)thiamine diphosphate + CO2
      R00226 (S)-2-Acetolactate + CO2  2 Pyruvate
      R03050 2-Acetolactate + Thiamin diphosphate  2-(alpha-Hydroxyethyl)thiamine diphosphate + Pyruvate
      R04672 (S)-2-Acetolactate + Thiamin diphosphate  2-(alpha-Hydroxyethyl)thiamine diphosphate + Pyruvate
      R04673 2-Oxobutanoate + 2-(alpha-Hydroxyethyl)thiamine diphosphate  (S)-2-Aceto-2-hydroxybutanoate + Thiamin diphosphate
      R08648 Pyruvate + 2-Oxobutanoate  (S)-2-Aceto-2-hydroxybutanoate + CO2
    2.2.1.7
      R05636 Pyruvate + D-Glyceraldehyde 3-phosphate  1-Deoxy-D-xylulose 5-phosphate + CO2
    2.2.1.8
      R07247 L-Threonine + Fluoroacetaldehyde  Acetaldehyde + 4-Fluoro-L-threonine
    2.2.1.9
      R08165 Isochorismate + 2-Oxoglutarate  2-Succinyl-5-enolpyruvyl-6-hydroxy-3-cyclohexene-1-carboxylate + CO2
    2.2.1.10
      R08568 L-Aspartate 4-semialdehyde + 6-Deoxy-5-ketofructose 1-phosphate  2-Amino-3,7-dideoxy-D-threo-hept-6-ulosonic acid + Hydroxypyruvaldehyde phosphate
    2.2.1.11
      R10049 Methylglyoxal + D-Fructose 1,6-bisphosphate  D-Glyceraldehyde 3-phosphate + 6-Deoxy-5-ketofructose 1-phosphate
      R10050 Methylglyoxal + D-Fructose 1-phosphate  D-Glyceraldehyde + 6-Deoxy-5-ketofructose 1-phosphate
    2.2.1.12
      R11141 Pyruvate + trans-2-Octenal  (S)-3-Acetyloctanal + CO2
    2.2.1.13
      R12668 Apulose 4-phosphate + D-Glyceraldehyde 3-phosphate  D-Xylulose 5-phosphate + Glycerone phosphate
    2.2.1.14
      R12731 6-Deoxy-6-sulfo-D-fructose + D-Glyceraldehyde 3-phosphate  (2S)-3-Sulfolactaldehyde + beta-D-Fructose 6-phosphate
    2.2.1.15
      R13000 6-Deoxy-6-sulfo-D-fructose + D-Glyceraldehyde 3-phosphate  D-Xylulose 5-phosphate + 4-Deoxy-4-sulfo-D-erythrose
      R13001 4-Deoxy-4-sulfo-D-erythrulose + D-Glyceraldehyde 3-phosphate  D-Xylulose 5-phosphate + Sulfoacetaldehyde
2.3 Acyltransferases
  2.3.1 Transferring groups other than aminoacyl groups
    2.3.1.1
      R00259 Acetyl-CoA + L-Glutamate  CoA + N-Acetyl-L-glutamate
    2.3.1.2
      R03621 Acetyl-CoA + Imidazole  CoA + N-Acetylimidazole
    2.3.1.3
      R01204 Acetyl-CoA + D-Glucosamine  CoA + N-Acetyl-D-glucosamine
    2.3.1.4
      R02058 Acetyl-CoA + D-Glucosamine 6-phosphate  CoA + N-Acetyl-D-glucosamine 6-phosphate
    2.3.1.5
      R02387 Acetyl-CoA + Aniline  CoA + Acetanilide
      R07940 1,7-Dimethylxanthine  5-Acetylamino-6-formylamino-3-methyluracil
      R08036 2,4-Diamino-6-nitrotoluene + Acetyl-CoA  4-Acetamido-2-amino-6-nitrotoluene + CoA
      R08248 Acetyl-CoA + Isoniazid  CoA + N-Acetylisoniazid
      R08250 Acetyl-CoA + Acetylhydrazine  CoA + N,N'-Diacetylhydrazine
      R11902 Acetyl-CoA + Hydrazine  CoA + Acetylhydrazine
    2.3.1.6
      R01023 Acetyl-CoA + Choline  CoA + Acetylcholine
    2.3.1.7
      R02396 Acetyl-CoA + Carnitine  CoA + O-Acetylcarnitine
    2.3.1.8
      R00230 Acetyl-CoA + Orthophosphate  CoA + Acetyl phosphate
      R00921 Propanoyl-CoA + Orthophosphate  Propanoyl phosphate + CoA
    2.3.1.9
      R00238 2 Acetyl-CoA  CoA + Acetoacetyl-CoA
      R00927 Propanoyl-CoA + Acetyl-CoA  CoA + 2-Methylacetoacetyl-CoA
      R01177 Acetyl-CoA + Butanoyl-CoA  CoA + 3-Oxohexanoyl-CoA
    2.3.1.10
      R01850 Acetyl-CoA + Hydrogen sulfide  CoA + Thioacetate
    2.3.1.11
      R03668 Acetyl-CoA + Cysteamine  CoA + S-Acetylthioethanolamine
    2.3.1.12
      R02569 Acetyl-CoA + Enzyme N6-(dihydrolipoyl)lysine  CoA + [Dihydrolipoyllysine-residue acetyltransferase] S-acetyldihydrolipoyllysine
    2.3.1.13
      R00395 Acyl-CoA + Glycine  CoA + N-Acylglycine
    2.3.1.14
      R02576 Phenylacetyl-CoA + L-Glutamine  CoA + Phenylacetylglutamine
      R04776 L-Glutamate + 4-Hydroxyphenylacetyl-CoA  CoA + 4-Hydroxyphenylacetylglutamic acid
    2.3.1.15
      R00851 sn-Glycerol 3-phosphate + Acyl-CoA  1-Acyl-sn-glycerol 3-phosphate + CoA
      R02617 2,3-Dehydroacyl-CoA + sn-Glycerol 3-phosphate  CoA + 1-Acyl-sn-glycerol 3-phosphate
      R09380 Acyl-[acyl-carrier protein] + sn-Glycerol 3-phosphate  1-Acyl-sn-glycerol 3-phosphate + Acyl-carrier protein
    2.3.1.16
      R00391 Acyl-CoA + Acetyl-CoA  CoA + 3-Oxoacyl-CoA
      R00238 2 Acetyl-CoA  CoA + Acetoacetyl-CoA
      R00829 Succinyl-CoA + Acetyl-CoA  CoA + 3-Oxoadipyl-CoA
      R00927 Propanoyl-CoA + Acetyl-CoA  CoA + 2-Methylacetoacetyl-CoA
      R01177 Acetyl-CoA + Butanoyl-CoA  CoA + 3-Oxohexanoyl-CoA
      R03778 Octanoyl-CoA + Acetyl-CoA  CoA + 3-Oxodecanoyl-CoA
      R03858 Lauroyl-CoA + Acetyl-CoA  CoA + 3-Oxotetradecanoyl-CoA
      R03991 Tetradecanoyl-CoA + Acetyl-CoA  CoA + 3-Oxopalmitoyl-CoA
      R04742 Decanoyl-CoA + Acetyl-CoA  CoA + 3-Oxododecanoyl-CoA
      R04747 Hexanoyl-CoA + Acetyl-CoA  CoA + 3-Oxooctanoyl-CoA
      R05506 Benzoylacetyl-CoA + CoA  Benzoyl-CoA + Acetyl-CoA
      R05586 3-Oxopimeloyl-CoA + CoA  Glutaryl-CoA + Acetyl-CoA
      R07891 OPC6-CoA + Acetyl-CoA  CoA + 3-Oxo-OPC8-CoA
      R07895 OPC4-CoA + Acetyl-CoA  CoA + 3-Oxo-OPC6-CoA
      R07899 (+)-7-Isojasmonic acid CoA + Acetyl-CoA  CoA + 3-Oxo-OPC4-CoA
      R07937 (4Z,7Z,10Z,13Z,16Z,19Z)-Docosahexaenoyl-CoA + Acetyl-CoA  CoA + (6Z,9Z,12Z,15Z,18Z,21Z)-3-Oxotetracosahexaenoyl-CoA
      R07953 (4Z,7Z,10Z,13Z,16Z)-Docosapentaenoyl-CoA + Acetyl-CoA  CoA + (6Z,9Z,12Z,15Z,18Z)-3-Oxotetracosapentaenoyl-CoA
      R08091 7-Methyl-3-oxo-6-octenoyl-CoA + CoA  5-Methylhex-4-enoyl-CoA + Acetyl-CoA
      R08095 5-Methyl-3-oxo-4-hexenoyl-CoA + CoA  3-Methylcrotonyl-CoA + Acetyl-CoA
      R13467 3,24-Dioxocholest-4-en-26-oyl-CoA + CoA  3-Oxochol-4-en-24-oyl-CoA + Propanoyl-CoA
      R13471 3,22-Dioxochol-4-en-24-oyl-CoA + CoA  3-Oxopregnene-20-carboxyl-CoA + Acetyl-CoA
      R13479 3-[(3aS,4S,5R,7aS)-5-Hydroxy-7a-methyl-1-oxooctahydro-1H-inden-4-yl]-3-oxopropanoyl-CoA + CoA  (3aS,4S,5R,7aS)-5-Hydroxy-7a-methyl-1-oxooctahydro-1H-indene-4-carboxyl-CoA + Acetyl-CoA
      R13483 9-Carboxy-6-methyl-3,7-dioxononanoyl-CoA + CoA  7-Carboxy-4-methyl-5-oxoheptanoyl-CoA + Acetyl-CoA

This hierarchy is Enzymatic Reactions.
KEGG BRITE hierarchy br08201
